Organism: Homo sapiens

Regulation collected from pathway and interaction resources:
Signalling regulators without a cited paper, each activates [this gene product]: MAPK1 [Wang]
E2F4 (Transcription factor E2F4) regulates transcription of [this gene product] [HTRIdb; PMID 17531812]
Binding partners, no direction known: BOLL [HINT, HPRD, SPIKE; PMID 11390979, 12511597, 17145710]; [this gene product] [HINT, HPRD; PMID 10857750, 12511597]; DAZAP1 [HPRD, Lit-BM-17; PMID 10857750]; DAZAP2 [HPRD, Lit-BM-17; PMID 10857750]; DAZL [HINT, HPRD, Lit-BM-17, SPIKE; PMID 10857750, 10903443, 12511597, 17145710]; DZIP1 [HPRD, SPIKE; PMID 15081113, 12511597, 17145710]; DZIP3 [HPRD, SPIKE; PMID 12511597]; PUM2 [HPRD, Lit-BM-17, SPIKE; PMID 12511597, 17145710]

Intercellular roles and location: intracellular

Target: DAZ1
Identifier: Q9NQZ3
Protein name: Deleted in azoospermia protein 1